Organism: Burkholderia pseudomallei (strain 668)

Member: Phosphomethylpyrimidine synthase, gene thiC (BURPS668_1395), UniProt A3N7W7, EC 4.1.99.17
  5-amino-1-(5-phospho-beta-D-ribosyl)imidazole + S-adenosyl-L-methionine = 4-amino-2-methyl-5-(phosphooxymethyl)pyrimidine + CO + 5'-deoxyadenosine + formate + L-methionine + 3 H(+) [RHEA:24840]
  Cofactors: [4Fe-4S] cluster
  Evidence for the pathway: by sequence model

Sub-pathway: 4-methyl-5-(2-phosphoethyl)-thiazole from 5-(2-hydroxyethyl)-4-methylthiazole
Step 1 of 1: Hydroxyethylthiazole kinase, gene thiM (BURPS668_A1601), UniProt A3NJS6, EC 2.7.1.50
  5-(2-hydroxyethyl)-4-methylthiazole + ATP = 4-methyl-5-(2-phosphooxyethyl)-thiazole + ADP + H(+) [RHEA:24212]
  Cofactors: Mg(2+)
  Evidence for the pathway: by sequence model

Pathway: thiamine diphosphate biosynthesis (cofactor biosynthesis) in Burkholderia pseudomallei (strain 668).
